# Hereditary dentine disorders
KEGG disease H00432
Category: Congenital malformation

Hereditary dentine disorders are divided into 5 types: 3 types of dentinogenesis imperfecta (DGI), and 2 types of dentin dysplasia (DTDP). DGI type I is inherited with osteogenesis imperfecta. It has been shown that mutations in the genes encoding collagen type 1, COL1A1 and COL1A2, underlie this condition. All other forms of DGI and DTDP except DTDP1, appear to result from mutations in the gene encoding dentine sialophosphoprotein (DSPP).

## Genes
(DGI/DTDP2) DSPP (dentin sialophosphoprotein)
(DTDP1) SMOC2 (SPARC related modular calcium binding 2)

## Pathways
ECM-receptor interaction (hsa04512)
Integrin signaling (hsa04518)

## Networks
Integrin signaling (nt06548)

## Subgroups
Dentinogenesis imperfecta (DGI)
Dentin dysplasia (DTDP)

## Classification
Human diseases in ICD-11 classification > 20 Developmental anomalies > Structural developmental anomalies primarily affecting one body system > Structural developmental anomalies of the face, mouth or teeth > LA30  Structural developmental anomalies of teeth and periodontal tissues
Pathway-based classification of diseases > Cellular processes > nt06548  Integrin signaling

## Cross-references
ICD-11: LA30.Y
MeSH: D003811
OMIM: 125490 125500

## References
Barron MJ et al. Hereditary dentine disorders: dentinogenesis imperfecta and dentine dysplasia. Orphanet J Rare Dis 3:31 (2008) doi:10.1186/1750-1172-3-31
Kim JW and Simmer JP. Hereditary dentin defects. J Dent Res 86:392-9 (2007) doi:10.1177/154405910708600502
MacDougall M et al. Molecular basis of human dentin diseases. Am J Med Genet A 140:2536-46 (2006) doi:10.1002/ajmg.a.31359
